Relations of Homo sapiens HAX1 in PhosphoSitePlus, through Pathway Commons

HAX1 has its phosphorylation controlled by PRKCD [PMID 25419709].